flavonol biosynthesis

Organism: Arabidopsis thaliana
Source: AraCyc 15.0

Identifier: PWY-3101
Pathway class: Flavonol Biosynthesis
Linked pathways: (+)-dihydrokaempferol -> syringetin biosynthesis -> flavonoid biosynthesis
Evidence: experimental
References: PMID 20357139

Summary:
This pathway describes the formation of flavonols with 4'-hydroxylation (kaempferol), 4',5'-hydroxylation (quercetin) and 3',4',5'-hydroxylation pattern (myricetin) from their dihydroflavonol precursors (+)-dihydrokaempferol, (+)-taxifolin and (+)-dihydromyricetin, respectively.

The oxidation of the C2-C3 bond of the C ring of the dehydroflavonols to form the corresponding flavonols is carried out by 2-oxoglutarate-dependent dioxygenases (flavonol synthases) [PMID 22563787, 12126705]. Cytochrome P450-dependent monooxygenases [PMID 10476065] provide further interconnectivity and the 3'-hydroxylation of kaempferol to yield quercetin, which has been demonstrated in mutants of Arabidopsis thaliana and Nicotiana tobaccum lacking flavonoid 3'monooxygenase activities [PMID 20357139], adds another connection to the existing metabolic grid.

In Arabidopsis, quercetin is the primary flavonol in the seeds, and kaempferol is the main FRAME: Flavonols flavonol| in whole flowers [PMID 9112784]. Myricetin, which is a widespread flavonol in the plant kingdom, has not been detected in Arabidopsis yet.

Reactions in order:
1. (+)-dihydrokaempferol + NADPH + oxygen => (+)-taxifolin + NADP+ + H2O (EC 1.14.13.21; RXN-525)
   enzyme: flavonoid 3'-monooxygenase, encoded by AT3G61880.2, AT4G12334.1; evidence: computational
   enzyme: flavonoid 3-hydroxylase, encoded by CYP75B1 (AT5G07990.1); evidence: experimental, PMID 11030432
2. (+)-taxifolin + oxygen + NADPH + H+ => (+)-dihydromyricetin + NADP+ + H2O (EC 1.14.13; RXN-13718)
   enzyme: (+)-taxifolin 5'-hydroxylase, encoded by AT4G12334.1; evidence: computational
3. (+)-dihydrokaempferol + 2 oxygen + 2 NADPH + H+ => (+)-dihydromyricetin + 2 NADP+ + 2 H2O (EC 1.14.13.88; RXN-7782)
   enzyme: flavonoid 3',5'-hydroxylase, encoded by AT4G12334.1; evidence: computational
4. (+)-dihydromyricetin + 2-oxoglutarate + oxygen => myricetin + succinate + CO2 + H2O (EC 1.14.11.23; RXN-8450)
   no enzyme is linked to this step in the database
   follows step 2
5. (+)-dihydrokaempferol + 2-oxoglutarate + oxygen => kaempferol + succinate + CO2 + H2O + H+ (EC 1.14.11.23; RXN1F-93)
   enzyme: kaempferol synthase, encoded by FLS (AT5G08640.1); evidence: experimental, PMID 12126705, 9112784
   enzyme: dihydrokaempferol synthase, encoded by AT3G55970.1; evidence: computational
6. kaempferol + NADPH + H+ + oxygen => quercetin + NADP+ + H2O (EC 1.14.13.21; RXN-12510)
   no enzyme is linked to this step in the database
7. (+)-taxifolin + 2-oxoglutarate + oxygen => quercetin + succinate + CO2 + H2O (EC 1.14.11.23; RXN-527)
   enzyme: flavonol synthase, encoded by FLS (AT5G08640.1); evidence: experimental, PMID 12126705, 9112784
   follows step 1

Genes (13): CYP78A9, TT7, AT4G12334, FLS1, JRG21, CYP78A8, CYP78A6, FLS3, FLS6, FLS4, FLS2, FLS5, AT5G48020
